UMP biosynthesis via de novo pathway in Bifidobacterium adolescentis (strain ATCC 15703 / DSM 20083 / NCTC 11814 / E194a)

Class: Pyrimidine metabolism

Sub-pathway: (S)-dihydroorotate from bicarbonate
Step 1 of 3: Carbamoyl phosphate synthase large chain, gene carB (BAD_0536), UniProt A1A0T4, EC 6.3.4.16, 6.3.5.5
  hydrogencarbonate + L-glutamine + 2 ATP + H2O = carbamoyl phosphate + L-glutamate + 2 ADP + phosphate + 2 H(+) [RHEA:18633]
  hydrogencarbonate + NH4(+) + 2 ATP = carbamoyl phosphate + 2 ADP + phosphate + 2 H(+) [RHEA:18029]
  Cofactors: Mg(2+), Mn(2+)
  Evidence for the pathway: by sequence model
Step 2 of 3: Aspartate carbamoyltransferase catalytic subunit, gene pyrB (BAD_0759), UniProt A1A1F7, EC 2.1.3.2
  carbamoyl phosphate + L-aspartate = N-carbamoyl-L-aspartate + phosphate + H(+) [RHEA:20013]
  Function: Catalyzes the condensation of carbamoyl phosphate and aspartate to form carbamoyl aspartate and inorganic phosphate, the committed step in the de novo pyrimidine nucleotide biosynthesis pathway.
  Evidence for the pathway: by sequence model

Sub-pathway: UMP from orotate
Step 1 of 2: Orotate phosphoribosyltransferase, gene pyrE (BAD_0765), UniProt A1A1G3, EC 2.4.2.10
  orotidine 5'-phosphate + diphosphate = orotate + 5-phospho-alpha-D-ribose 1-diphosphate [RHEA:10380]
  Cofactors: Mg(2+)
  Evidence for the pathway: by sequence model
